# Dextriferron (INN)
KEGG drug D07424
Also called: Fedex (TN)

Efficacy
Anti-anemic, Hematinic, Supplement (iron)

Class
Blood modifier agent
DG01694  Iron preparation

Classification
Anatomical Therapeutic Chemical (ATC) classification > B BLOOD AND BLOOD FORMING ORGANS > B03 ANTIANEMIC PREPARATIONS > B03A IRON PREPARATIONS > B03AB Iron trivalent, oral preparations > B03AB05 Ferric oxide polymaltose complexes
Drug groups > Blood modifier agent > DG01694  Iron preparation

Comment
Iron preparation
Same as: C19436
ATC code: B03AB05

Cross-references
CAS: 9004-51-7
PubChem: 51091758
